A KEGG ortholog group

[Functional classification]
* KEGG Orthology (KO) > Brite Hierarchies > Protein families: signaling and cellular processes > Transporters
* Transporters > Other transporters > Transmembrane electron carriers

Name of this ortholog: multiheme cytochrome MtrA/D
KEGG ortholog K28380
Symbol: mtrA_D, mtoA

[Cross-references]
* COG: COG3005
* TC: 5.B.5.1.1 5.B.5.1.2 5.B.5.1.3

[References]
* Clarke TA et al. Structure of a bacterial cell surface decaheme electron conduit. Proc Natl Acad Sci U S A 108:9384-9 (2011) doi:10.1073/pnas.1017200108
* Beckwith CR et al. Characterization of MtoD from Sideroxydans lithotrophicus: a cytochrome c electron shuttle used in lithoautotrophic growth. Front Microbiol 6:332 (2015) doi:10.3389/fmicb.2015.00332
